L-methionine biosynthesis via de novo pathway in Desulforamulus reducens (strain ATCC BAA-1160 / DSM 100696 / MI-1) (Desulfotomaculum reducens)

Class: Amino-acid biosynthesis

Sub-pathway: L-methionine from L-homocysteine (MetE route)
Step 1 of 1: 5-methyltetrahydropteroyltriglutamate--homocysteine methyltransferase, gene metE (Dred_1751), UniProt A4J5C3, EC 2.1.1.14
  5-methyltetrahydropteroyltri-L-glutamate + L-homocysteine = tetrahydropteroyltri-L-glutamate + L-methionine [RHEA:21196]
  Cofactors: Zn(2+)
  Function: Catalyzes the transfer of a methyl group from 5-methyltetrahydrofolate to homocysteine resulting in methionine formation.
  Evidence for the pathway: by sequence model
